Lmo3 (MGI:MGI:102810)
GO-CAM causal activity model. Organism: Mus musculus.

Annotated activities:
- Lmo3 acts causally upstream of or within exploration behavior [mutant phenotype: PMID 29609111]
- Lmo3 acts causally upstream of or within positive regulation of transcription by RNA polymerase II (occurs in basolateral amygdaloid nucleus; primary input Crhr1) [mutant phenotype: PMID 29609111]
- Lmo3 acts causally upstream of or within not positive regulation of fat cell differentiation [mutant phenotype: PMID 23823477]